[Protein]-L-serine
KEGG compound C02189
Also called: Protein serine; Protein L-serine

[Properties]
  Formula: C4H6N2O3R2

[Reactions]
  Dolichyl D-xylosyl phosphate + [Protein]-L-serine <=> Dolichyl phosphate + D-Xylosylprotein (R03356, EC 2.4.2.33)
  Dolichyl phosphate D-mannose + [Protein]-L-serine <=> Dolichyl phosphate + 3-O-(alpha-D-Mannosyl)-L-serinyl-[protein] (R04072, EC 2.4.1.109)
  Peptide beta-D-galactosyl-(1->3)-N-acetyl-alpha-D-galactosaminyl-L-serine + H2O <=> beta-D-Galactosyl-(1->3)-N-acetyl-D-galactosamine + [Protein]-L-serine (R04527, EC 3.2.1.97)
  UDP-N-acetyl-D-galactosamine + [Protein]-L-serine <=> UDP + Tn antigen (R05907, EC 2.4.1.41)
  UDP-D-xylose + [Protein]-L-serine <=> UDP + G00154 (R05925, EC 2.4.2.26, 2.4.2.63)
  Thomsen-Friedenreich antigen + H2O <=> G10607 + [Protein]-L-serine (R06140, EC 3.2.1.97)
  Dolichyl phosphate D-mannose + [Protein]-L-serine <=> Dolichyl phosphate + G13027 (R07620, EC 2.4.1.109)
  GDP-L-fucose + [Protein]-L-serine <=> GDP + G13052 (R09295, EC 2.4.1.221)
  UDP-N-acetyl-D-glucosamine + [Protein]-L-serine <=> UDP + G12573 (R09304, EC 2.4.1.255)
  UDP-D-glucose + [Protein]-L-serine <=> UDP + G13051 (R09315, EC 2.4.1.376)
  [Protein]-3-O-(N-acetyl-D-glucosaminyl)-L-serine + H2O <=> [Protein]-L-serine + N-Acetyl-D-glucosamine (R09672, EC 3.2.1.169)
  UDP-N-acetyl-alpha-D-glucosamine + [Protein]-L-serine <=> UDP + [Protein]-3-O-(N-acetyl-D-glucosaminyl)-L-serine (R09676, EC 2.4.1.255)
  ATP + [Protein]-L-serine <=> ADP + [Protein]-O-phospho-L-serine (R13188, EC 2.7.11.35, 2.7.11.38)
  [Protein]-L-serine + [Protein]-L-cysteine <=> [Protein] with lanthionine crosslink + H2O (R13365, EC 3.13.2.4)
  [Protein]-L-serine <=> [Protein]-dehydroalanine + H2O (R13366, EC 3.13.2.4)

[Pathways]
  Mucin type O-glycan biosynthesis (map00512)
  Mannose type O-glycan biosynthesis (map00515)
  Glycosaminoglycan biosynthesis - chondroitin sulfate / dermatan sulfate (map00532)
  Glycosaminoglycan biosynthesis - heparan sulfate / heparin (map00534)
  Metabolic pathways (map01100)

[Modules]
  O-glycan biosynthesis, mucin type core (M00056)
  Glycosaminoglycan biosynthesis, linkage tetrasaccharide (M00057)
  O-glycan biosynthesis, mannose type (core M3) (M00872)

[Networks]
  O-Glycan biosynthesis (nt06013)
  Glycosaminoglycan biosynthesis (nt06029)

[Comment]
  Generic compound in reaction hierarchy

[Cross-references]
  PubChem: 5260
  ChEBI: 8572
